Protein: ULK2 (unc-51 like autophagy activating kinase 2)
Species: Homo sapiens
Database: PhosphoSitePlus regulatory sites
Protein type: Autophagy; EC 2.7.11.1; KINASE; Kinase, protein; Protein kinase, Other; Protein kinase, Ser/Thr (non-receptor)
UniProt: Q8IYT8

Modified sites with a known effect (1):
- S1027 phosphorylation: CSIERRLsALCHSTA | domain DUF3543 | function: molecular association, regulation; intracellular localization | process: autophagy, inhibited | protein binding: ATG101 (disrupted); RB1CC1 (disrupted) | note: nuclear localization | PMID 26052940
